oligo-alginate lyase
EC 4.2.2.26
Class: Lyases > Carbon-oxygen lyases > Acting on polysaccharides
Systematic name: alginate oligosaccharide 4-deoxy-alpha-L-erythro-hex-4-enopyranuronate-(1->4)-hexananopyranuronate lyase
Also called: aly (gene name) (ambiguous); oalS17 (gene name); oligoalginate lyase; exo-oligoalginate lyase

Reaction:
Cleavage of poly(4-deoxy-alpha-L-erythro-hexopyranuronoside) oligosaccharides with 4-deoxy-alpha-L-erythro-hex-4-enopyranuronosyl groups at their non-reducing ends into 4-deoxy-alpha-L-erythro-hex-4-enopyranuronate monosaccharides.

Comment:
The enzyme degrades unsaturated oligosaccharides produced by the action of alginate lyases (EC 4.2.2.3 and EC 4.2.2.11) on alginate, by repeatedly removing the unsaturated residue from the non-reducing end until only unsaturated monosaccharides are left. The enzyme catalyses a beta-elimination reaction, generating a new unsaturated non-reducing end after removal of the pre-existing one.

Orthologs:
oligo-alginate lyase (alg17C, K20525)

History:
EC 4.2.2.26 created 2015

References:
Hashimoto W et al. Molecular identification of oligoalginate lyase of Sphingomonas sp. strain A1 as  one of the enzymes required for complete depolymerization of alginate. J Bacteriol 182:4572-7 (2000) PMID:10913091
Kim HT et al. Depolymerization of alginate into a monomeric sugar acid using Alg17C, an exo-oligoalginate lyase cloned from Saccharophagus degradans 2-40. Appl Microbiol Biotechnol 93:2233-9 (2012) PMID:22281843
Jagtap SS et al. Comparative biochemical characterization of three exolytic oligoalginate lyases from Vibrio splendidus reveals complementary substrate scope, temperature, and pH adaptations. Appl Environ Microbiol 80:4207-14 (2014) PMID:24795372
Wang L et al. Cloning, overexpression and characterization of a new oligoalginate lyase from a  marine bacterium, Shewanella sp. Biotechnol Lett 37:665-71 (2015) PMID:25335746
